Reactions of EC class 1.17.3 outside named pathways (BKMS-react)

1. an aromatic aldehyde + O2 + H2O = an aromatic carboxylate + H2O2
   enzyme: xanthine oxidase (EC 1.17.3.2)
   note: general reaction; natural substrates
   ids: KEGG R01489; MetaCyc ARYL-ALDEHYDE-OXIDASE-RXN,RXN-8088; SABIO-RK 10322; BRENDA BR29432,BS189331
2. Juglone + H2O <=> Naphthalene-1,2,4,8-tetrol
   enzyme: juglone 3-hydroxylase (EC 1.17.3.4)
   note: natural substrates
   ids: MetaCyc RXN-18102; BRENDA BR51840
3. 2 Naphthalene-1,2,4,8-tetrol + Oxygen <=> 2 3,5-Dihydroxy-1,4-naphthoquinone + 2 H2O
   enzyme: juglone 3-hydroxylase (EC 1.17.3.4)
   note: natural substrates
   ids: MetaCyc RXN-18103; BRENDA BR51841
4. protocatechualdehyde + O2 + H2O = protocatechuic acid + H2O2
   enzyme: xanthine oxidase (EC 1.17.3.2)
   note: natural substrates
   ids: MetaCyc RXN-8091; BRENDA BS189338
5. acetaldehyde + H2O + O2 = acetic acid + H2O2
   enzyme: xanthine oxidase (EC 1.17.3.2)
   note: natural substrates
   ids: MetaCyc RXN-8092; BRENDA BS258191
6. adenine + H2O + O2 = 6-amino-7,9-dihydropurin-8-one + H2O2
   enzyme: xanthine oxidase (EC 1.17.3.2)
   note: natural substrates
   ids: SABIO-RK 11903; BRENDA BS359335
7. 4-hydroxypyrazolo(3,4-d)pyrimidine + O2 + H2O = 4,6-dihydroxypyrazolo(3,4-d)pyrimidine + H2O2
   enzyme: xanthine oxidase (EC 1.17.3.2)
   note: natural substrates
   ids: SABIO-RK 11904; BRENDA BS258275
8. hypoxanthine + 2 H2O + 2 O2 = urate + 2 H2O2
   enzyme: xanthine oxidase (EC 1.17.3.2)
   note: natural substrates
   ids: SABIO-RK 11896; BRENDA BS359327
9. nitrite + NADH = NO + NAD+ + H2O
   enzyme: xanthine oxidase (EC 1.17.3.2)
   note: natural substrates
   ids: SABIO-RK 10987; BRENDA BS375206
10. Pterin + Oxygen <=> Isoxanthopterin
   enzyme: pteridine oxidase (EC 1.17.3.1)
   note: incomplete reaction   Ref:1. Plant Sci Lett 1980; 18: 169-175; natural substrates
   ids: KEGG R02816
11. 8-Hydroxyadenine + H2O + Oxygen <=> 2,8-Dihydroxyadenine + Hydrogen peroxide
   enzyme: xanthine oxidase (EC 1.17.3.2)
   note: natural substrates
   ids: 
12. 2-amino-4-hydroxypteridine + dioxygen = 2-amino-4,7-dihydroxypteridine + unknown compound
   enzyme: pteridine oxidase (EC 1.17.3.1)
   note: natural substrates
   ids: MetaCyc PTERIDINE-OXIDASE-RXN
13. organic molecule + H2O + dioxygen = alcohol + superoxide + H+
   enzyme: xanthine oxidase (EC 1.17.3.2)
   note: This is an alternative reaction catalyzed by xanthine oxidase under some conditions.; natural substrates
   ids: MetaCyc RXN-12615
14. 7,8-dihydropterin + dioxygen = pterine + hydrogen peroxide
   enzyme:  (EC 1.17.3)
   note: natural substrates
   ids: MetaCyc RXN-15269
15. organic nitrate + NADH = organic nitrite + NAD+ + H2O
   enzyme: xanthine oxidase (EC 1.17.3.2)
   note: natural substrates, generic
   ids: BRENDA BS375223